LYRM4 PMID:28634302 ISD11 PMID:24045011
GO-CAM causal activity model. Organism: Saccharomyces cerevisiae S288C, Homo sapiens.
Gene products: ISD11, LYRM4

Activities:
1. molecular adaptor activity, enabled by LYRM4 [direct assay: PMID 28634302]
2. molecular adaptor activity, enabled by ISD11 [direct assay: PMID 24045011]